Regulon: Cg3239 regulon
Species: Corynebacterium jeikeium K411
Database: RegPrecise 3
Biological process: Metabolite transport
Regulator family: LysR
Regulator locus tag: jk0144
Regulog: Cg3239 - Corynebacteriaceae
Regulator type: Transcription factor
Regulation mode: repressor
Size: 2 genes in 2 operons
Method: comparative genomics reconstruction; positions are relative to the first gene's start codon

Regulated operons:
Operon cg3239
  Site: ATTCACTAAATGCAA at -95 (score 4.7)
  cg3239 (jk0144): Predicted transcriptional regulator Cg3239, LysR family
Operon cg3240
  Site: TTGCATTTAGTGAAT at -102 (score 4.7)
  cg3240 (jk0143): Predicted permease
